MNXR193317: 3-oxoacyl-[acyl-carrier-protein] reductase

Reaction: a 15-methyl-3-oxohexadecanoyl-[acp] + H(+) + NADPH = a (3R)-3-hydroxy-15-methylhexadecanoyl-[acp] + NADP(+)
Mass and charge balanced.
Compounds:
- a 15-methyl-3-oxohexadecanoyl-[acp] (MNXM1133799; metacycM:15-Methyl-3-Oxohexadecanoyl-ACPs), C31H55N3O10PS*2, charge -1, SMILES [*]N[C@@H](COP(=O)([O-])OCC(C)(C)[C@@H](O)C(=O)NCCC(=O)NCCSC(=O)CC(=O)CCCCCCCCCCCC(C)C)C([*])=O
- H(+) (MNXM1; mnx:PROTON), H, charge 1, SMILES [H+]
- NADPH (MNXM738702; chebi:57783), C21H26N7O17P3, charge -4, SMILES NC(=O)C1=CN([C@@H]2O[C@H](COP(=O)([O-])OP(=O)([O-])OC[C@H]3O[C@@H](N4C=NC5=C4N=CN=C5N)[C@H](OP(=O)([O-])[O-])[C@@H]3O)[C@@H](O)[C@H]2O)C=CC1
- a (3R)-3-hydroxy-15-methylhexadecanoyl-[acp] (MNXM1133871; metacycM:3-Hydroxy-15-Methylhexadecanoyl-ACPs), C31H57N3O10PS*2, charge -1, SMILES [*]N[C@@H](COP(=O)([O-])OCC(C)(C)[C@@H](O)C(=O)NCCC(=O)NCCSC(=O)C[C@H](O)CCCCCCCCCCCC(C)C)C([*])=O
- NADP(+) (MNXM5; chebi:58349), C21H25N7O17P3, charge -3, SMILES NC(=O)C1=CC=C[N+]([C@@H]2O[C@H](COP(=O)([O-])OP(=O)([O-])OC[C@H]3O[C@@H](N4C=NC5=C4N=CN=C5N)[C@H](OP(=O)([O-])[O-])[C@@H]3O)[C@@H](O)[C@H]2O)=C1
EC numbers: 1.1.1.100 (3-oxoacyl-[acyl-carrier-protein] reductase)

The same reaction in each source database:
- MetaCyc RXN-21670: a (3R)-3-hydroxy-15-methylhexadecanoyl-[acp] + NADP+ <= a 15-methyl-3-oxohexadecanoyl-[acp] + NADPH + H+
